Pathway figure: Skeletal Involution by Age-associated Oxidative Stress and Its Acceleration by Loss of Sex Steroids
Paper: Skeletal Involution by Age-associated Oxidative Stress and Its Acceleration by Loss of Sex Steroids. Maria Almeida, et al. J Biol Chem. ;282(37):27285-27297. PMC3119455, F10

Caption: Effects of ROS, exemplified here by H2O2, on the genesis and survival of both osteoblasts and osteoclasts are depicted in black, and as shown require the same signaling cascades and factors, i.e. ERKs, NF-κB, and osteoclastogenic cytokines like Rankl, Tnf, and interleukin (IL) 6, used by estrogens to regulate the birth and death of osteoblasts and osteoclasts, albeit in the exactly opposite manner (, ). Like most other cell types, bone cells attempt to counteract the adverse effects of ROS by several defense mechanisms (depicted in blue). Such mechanisms include the up-regulation of ROS scavenging enzymes (superoxide dismutases and catalases) as well as DNA-damage repair genes by Forkhead transcription factors (FoxO; see accompanying article, Almeida et al. ()). Additionally, enzymes like glutathione peroxidase use glutathione to reduce ROS to alcohols. Glutathione reductase is a key partner in this cycle because it converts the disulfide (GSSG) back into glutathione (GSH). The pro-apoptotic effects of H2O2 on osteoblasts (and probably their mesenchymal stem cell progenitors) are associated with phosphorylation of p53 and p66shc. ROS decreases osteoblastogenesis by at least two mechanisms: 1) antagonism of Wnt signaling by diversion of β-catenin from Tcf- to FoxO-mediated transcription (see accompanying article, Almeida et al. ()); and 2) direct and sustained activation of ERKs and NF-κB (). ROS inhibit osteoclast apoptosis and stimulate osteoclastogenesis by increasing RANKL production in cells of the stromal/osteoblastic lineage () as well as an ERK/NF-κB/Tnf/interleukin 6-mediated mechanism().E2 or DHT antagonizes the effects of ROS via several mechanisms(depicted in red): (a) up-regulation of GSR(and thioredoxin reductase activity (, ); (b) attenuation of p66shc phosphorylation via a Src- and ERK-dependent pathway; and (c) down-regulation of the production of osteoclastogenic cytokines like TNF and interleukin 6 via attenuation of NF-κB. In addition, E2 or DHT antagonizes the effects of ROS by attenuating osteoblast apoptosis and stimulating osteoclast apoptosis via a transient and sustained ERK activation, respectively; and by inhibiting osteoclastogenesis, through a sustained ERK activation (). For the interplay between ROS and estrogens on osteoblastogenesis, see “Discussion.”
